Pathway figure: Critical Enzymes Involved in Endocannabinoid Metabolism
Paper: Critical Enzymes Involved in Endocannabinoid Metabolism. Balapal S. Basavarajappa. Protein Pept Lett. ;14(3):237-246. PMC1939815, F3

Caption: Intracellular Ca2+ initiates 2-AG biosynthesis by inducing the formation of diacylglycerol (DAG) in the membrane by stimulating the phosphatidyl-inositol-phospholipase C (PI-PLC) pathway. Alternatively, the formation of DAG involves the hydrolysis of phosphatidic acid through Mg2+ and Ca2+-dependent PA phsophohydrolase activity. 2-AG is the product of DAG-lipase (DAGL) acting on DAG. The second pathway involves hydrolysis of PI by phospholipase A1 (PLA1) and hydrolysis of the resultant lyso-PI by a specific lyso-PLC. In certain conditions 2-AG can also be synthesized through the conversion of 2-arachidonyl lysophosphatidic acid (LPA) by a phosphatase to yield 2-AG. Once synthesized, 2-AG can be transported to the outside of the cell through a process that has not yet been characterized. AMT, anandamide membrane transporter.
